Tumor recurrence in melanoma enabled by mitfa Drer
Organism: Danio rerio
Type: Gene Ontology causal activity model
Gene products: mitfa

Activities:
1. activity of mitfa [mutant phenotype: PMID 35929478]
   is causally upstream of or within cellular response to tumor cell [mutant phenotype: PMID 35929478]